Left side:
- choline (outside): CHEBI:15354; formula C5H14NO, charge 1; SMILES C[N+](C)(C)CCO
- ATP [ATP(4−)]: CHEBI:30616; formula C10H12N5O13P3, charge -4; SMILES Nc1ncnc2c1ncn2[C@@H]1O[C@H](COP(=O)([O-])OP(=O)([O-])OP(=O)([O-])[O-])[C@@H](O)[C@H]1O
- H2O [water]: CHEBI:15377; formula H2O, charge 0; SMILES O
Right side:
- choline (inside): CHEBI:15354; formula C5H14NO, charge 1; SMILES C[N+](C)(C)CCO
- ADP [ADP(3−)]: CHEBI:456216; formula C10H12N5O10P2, charge -3; SMILES Nc1ncnc2c1ncn2[C@@H]1O[C@H](COP(=O)([O-])OP(=O)([O-])[O-])[C@@H](O)[C@H]1O
- phosphate [hydrogenphosphate]: CHEBI:43474; formula HO4P, charge -2; SMILES O=P([O-])([O-])O
- H(+) [hydron]: CHEBI:15378; formula H, charge 1; SMILES [H+]
Reaction SMILES (left to right): C[N+](C)(C)CCO.NC1=NC=NC2=C1N=CN2[C@@H]1O[C@H](COP(=O)([O-])OP(=O)([O-])OP(=O)([O-])[O-])[C@@H](O)[C@H]1O.[H]O[H]>>C[N+](C)(C)CCO.NC1=NC=NC2=C1N=CN2[C@@H]1O[C@H](COP(=O)([O-])OP(=O)([O-])[O-])[C@@H](O)[C@H]1O.O=P([O-])([O-])O.[H+]
Status: approved, transport across a membrane, chemically balanced.

Literature: PMID:21478341, PMID:19919675, PMID:23354714

These participants make up RHEA:38715: choline(out) + ATP + H2O = choline(in) + ADP + phosphate + H(+)
